Compound: 3-Oxo-Delta5-steroid
KEGG compound C01034

Properties:
  Formula: C19H28O
  Exact mass: 272.2140
  Mol weight: 272.42

Reactions:
  3-Oxo-Delta5-steroid <=> 3-Oxo-Delta4-steroid (R02644, EC 5.3.3.1)
  3beta-Hydroxy-Delta5-steroid + NAD+ <=> 3-Oxo-Delta5-steroid + NADH + H+ (R03176, EC 1.1.1.145)

Comment:
  Generic compound in reaction hierarchy

Cross-references:
  PubChem: 4277
  ChEBI: 47907
  J-GLOBAL: J81.477F
